Glycolysis in Python regius (Ball python) (Boa regia)

Class: Carbohydrate degradation

Sub-pathway: pyruvate from D-glyceraldehyde 3-phosphate
Step 4 of 5: Alpha-enolase, UniProt Q9W7L0, EC 4.2.1.11
  (2R)-2-phosphoglycerate <=> phosphoenolpyruvate + H2O [RHEA:10164]
  Cofactors: Mg(2+)
  Location: Cytoplasm
  Function: Enolase that catalyzes the conversion of 2-phosphoglycerate to phosphoenolpyruvate in glycolysis and the reverse reaction in gluconeogenesis.
